Phospholipase A1 verutoxin-1 (Phospholipase A1 verutoxin-1, P0DMB6), Vespa velutina
============================================================

Lipid metabolism enzyme curated in SwissLipids (SLP:000001928). Curated reactions: 2.

- 1-(9Z-octadecenoyl)-2-hexadecanoyl-sn-glycero-3-phosphocholine + H2O => (9Z)-octadecenoate + 2-hexadecanoyl-sn-glycero-3-phosphocholine + H+ [RHEA:38788]
- H2O + 1-acyl-sn-glycero-3-phosphocholine => H+ + sn-glycerol 3-phosphocholine + a fatty acid [RHEA:15178]